Pseudomonas aeruginosa PA14 (BioModels MODEL2205090001): Riboflavin metabolism
Organism: Pseudomonas aeruginosa UCBPP-PA14
8 reactions and 7 genes.
The model assigns no subsystems; reactions are grouped by the KEGG pathway of their KEGG reaction, so a group may be only a fragment of its pathway.

reaction | equation | compartment | EC | gene rule | PMID
5-amino-6-(5-phosphoribosylamino)uracil reductase | 5-Amino-6-(5'-phosphoribosylamino)uracil + H+ + Nicotinamide adenine dinucleotide phosphate - reduced => 5-Amino-6-(5'-phosphoribitylamino)uracil + Nicotinamide adenine dinucleotide phosphate | cytosol | 1.1.1.193, 3.5.4.26 | PA14_11400 | -
Pyrimidine phosphatase | 5-Amino-6-(5'-phosphoribitylamino)uracil + H2O => 4-(1-D-Ribitylamino)-5-aminouracil + Phosphate | cytosol | 3.1.3.-, 3.1.3.104 | G_PA14_46450 | -
Riboflavin synthase | 4-(1-D-Ribitylamino)-5-aminouracil + 3,4-dihydroxy-2-butanone 4-phosphate => 6,7-Dimethyl-8-(1-D-ribityl)lumazine + 2 H2O + Phosphate | cytosol | 2.5.1.78, 2.5.1.9 | PA14_11430 | -
Riboflavin synthase | 2 6,7-Dimethyl-8-(1-D-ribityl)lumazine => 4-(1-D-Ribitylamino)-5-aminouracil + Riboflavin | cytosol | 2.5.1.9 | PA14_11410 | -
Riboflavin kinase | ATP + Riboflavin => ADP + FMN + H+ | cytosol | 2.7.1.26, 2.7.7.2 | PA14_60380 | -
FMN adenylyltransferase | ATP + FMN + H+ => Flavin adenine dinucleotide oxidized + Diphosphate | cytosol | 2.7.7.2, 2.7.1.26 | PA14_60380 | -
FMN reductase | FMN + H+ + Nicotinamide adenine dinucleotide - reduced => Reduced FMN + Nicotinamide adenine dinucleotide | cytosol | 1.5.1.42, 1.5.1.-, 1.5.1.36, 1.5.1.39, 1.5.1.41 | PA14_10990 | -
3,4-Dihydroxy-2-butanone-4-phosphate synthase | D-Ribulose 5-phosphate => 3,4-dihydroxy-2-butanone 4-phosphate + Formate + H+ | cytosol | 4.1.99.12, 3.5.4.25 | PA14_11420 | -

Genes: PA14_11400, PA14_11420, PA14_60380, PA14_10990, G_PA14_46450, PA14_11430, PA14_11410